Candidate Homo sapiens genes, from OCR of the figure and alias matching: SMO, PTCH1, GLI1, GLI2, GLI3, SUFU

Caption: Hedgehog signaling pathway in vertebrates. The above model illustrates our current understanding of the vertebrate Hedgehog (Hh) pathway signaling. Hh signaling cascade is initiated in the target cell by the Hh ligand binding to the Patched 1 protein (PTCH), a 12-span transmembrane protein located on the plasma membrane. Smoothened (SMO), a 7-transmembrane-span protein receptor, is located on the membrane of the intracellular endosome. In mammalians, the Hh signaling takes place in the nonmotile cilia to which the SMO and other downstream pathway components transit to in order to activate the GLI transcription factors [; ; ; ]. An endogenous small molecule acting as a SMO agonist is transported outside the cell by PTCH, preventing its binding to SMO. In the absence of a Hh ligand, PTCH catalytically inhibits the activity of SMO by affecting its localization to the cell surface. Full-length GLI proteins are thus proteolytically processed to generate the repressor GLIR, largely derived from GLI 3, which represses Hh target genes. Binding of Hh to PTCH, internalizes and destabilizes PTCH, so that it can no longer transport the endogenous SMO agonist molecules outwards. Intracellular accumulation of this agonist molecule activates SMO which translocates to the plasma membrane, apparently concentrating in the cilia. Relief of SMO inhibition promotes generation of the activator GLIA, largely contributed by GLI 2 and the subsequent expression of the Hh target gene []. CK1α, casein kinase 1α; GPCR, G-protein-coupled receptor; GSK3β, glycogen synthase kinase 3β; PKA, protein kinase A. Reprinted by permission from Macmillan Publishers Ltd: Rubin, L.L. and de Sauvage, F.J. (2006) Targeting the Hedgehog pathway in cancer. Nat Rev Drug Discov 5: 1026–1033.
Paper: Targeting the Hedgehog pathway in cancer. Sachin Gupta, et al. Ther Adv Med Oncol. 2010 Jul;2(4):237-250. PMC3126020, Figure 1
Pathway figure: Hedgehog signaling pathway in vertebrates
